Sulfur metabolism in Acinetobacter baumannii AB0057
Subsystem of Curated model of A. baumannii AB0057 (BioModels MODEL2406250011), a genome-scale metabolic model of Acinetobacter baumannii AB0057. It holds 9 reactions and 13 genes.

1. Adenosine phosphosulfate reductase (2-demethylmenaquinone)
   2-Demethylmenaquinol 8 + Phosphoadenosine phosphosulfate -> 2-Demethylmenaquinone 8 + 2 H+ + adenosine 3,5-bismonophosphate(4-) + Sulfite  (cytoplasm)
   Genes: 480119.5.peg.1893 and 480119.5.peg.1894

2. AMP,sulfite:(FAD) oxidoreductase, EC 1.8.99.2
   AMP + FAD + 2 H+ + Sulfite <-> 5-adenylyl sulfate(2-) + FADH2  (cytoplasm)
   Genes: g.1744.peg.931 and g.1744.peg.376

3. Thiosulfate thiol sulfurtransferase
   2 Reduced glutathione + thiosulfate(2-) <-> Oxidized glutathione + Hydrogen sulfide + Sulfite  (cytoplasm)
   Genes: g.1744.peg.728

4. Adenosine phosphosulfate reductase (Menaquinol), EC 1.8.4.8
   Menaquinol 8 + Phosphoadenosine phosphosulfate -> 2 H+ + Menaquinone 8 + adenosine 3,5-bismonophosphate(4-) + Sulfite  (cytoplasm)
   Genes: 480119.5.peg.3144

5. Sulfate adenyltransferase, EC 2.7.7.4
   ATP + GTP + H2O + sulfate -> 5-adenylyl sulfate(2-) + GDP + phosphate + Diphosphate  (cytoplasm)
   Genes: 480119.5.peg.1057 or 480119.5.peg.1058
   MetaNetX MNXR104241

6. Taurine dioxygenase, EC 1.14.11.17
   2-Oxoglutarate + O2 + Taurine -> Aminoacetaldehyde + CO2 + H+ + Sulfite + Succinate  (cytoplasm)
   Genes: g.1744.peg.397
   Rhea 15909, 15910; KEGG R05320; MetaNetX MNXR104730

7. FMN-dependent monooxygenase taurine
   Reduced FMN + O2 + Taurine -> Aminoacetaldehyde + FMN + H2O + H+ + Sulfite  (cytoplasm)
   Genes: g.1744.peg.3432

8. Adenosine 5'-phosphosulfate reductase;, EC 1.8.4.10
   H2O + Phosphoadenosine phosphosulfate + Reduced thioredoxin -> AMP + 2 H+ + phosphate + Sulfite + Oxidized thioredoxin  (cytoplasm)
   Genes: g.1744.peg.2236 and g.1744.peg.2236
   KEGG R07176; MetaNetX MNXR95901

9. Thioredoxin reductase (EC 1.8.1.9)
   H+ + NADPH + Oxidized thioredoxin <-> NADP+ + Reduced thioredoxin  (cytoplasm)
   Genes: g.1744.peg.1630 or g.1744.peg.3435